YMR253C (SGD:S000004866)
Organism: Saccharomyces cerevisiae S288C
Type: Gene Ontology causal activity model

Annotated activities:
- YMR253C has no recorded biological process [GO_REF:0000015]
- YMR253C has no recorded molecular function [GO_REF:0000015]
Other statements:
- YMR253C (located in cytoplasm) [PMID 14562095]